Organism: Homo sapiens

Regulation collected from pathway and interaction resources:
MYC (Myc proto-oncogene protein) activates [this gene product] [SPIKE; PMID 17093053]
ESR1 (Estrogen receptor) regulates transcription of [this gene product] [HTRIdb; PMID 18414489]
Binding partners, no direction known: SKP1 [HINT, IntAct, Lit-BM-17, SPIKE; PMID 19159283, 33961781, 27705803, 15070733]

Intercellular roles and location: intracellular

Target: FBXL6
Identifier: Q8N531
Protein name: F-box/LRR-repeat protein 6